RHEA:35387: precorrin-7 + S-adenosyl-L-methionine = precorrin-8X + S-adenosyl-L-homocysteine + 2 H(+)

Left side:
- precorrin-7 [precorrin-7(6−)]: CHEBI:71490; formula C44H52N4O14, charge -6; SMILES CC1=C(CCC(=O)[O-])C2=N[C@@]1(C)CC1=C(CCC(=O)[O-])[C@](C)(CC(=O)[O-])C(=[NH+]1)/C=C1\N[C@@](C)([C@@H]3N=C(C2C)[C@](C)(CCC(=O)[O-])[C@H]3CC(=O)[O-])[C@@](C)(CC(=O)[O-])[C@@H]1CCC(=O)[O-]
- S-adenosyl-L-methionine [S-adenosyl-L-methionine zwitterion]: CHEBI:59789; formula C15H23N6O5S, charge 1; SMILES C[S+](CC[C@H]([NH3+])C(=O)[O-])C[C@H]1O[C@@H](n2cnc3c(N)ncnc32)[C@H](O)[C@@H]1O
Right side:
- precorrin-8X [precorrin-8X(7−)]: CHEBI:58581; formula C45H53N4O14, charge -7; SMILES CC1=C(CCC(=O)[O-])C2=N[C@@]1(C)CC1=N/C(=C(/C)C3=N[C@@](C)([C@@H]4N=C(C2C)[C@](C)(CCC(=O)[O-])[C@H]4CC(=O)[O-])[C@@](C)(CC(=O)[O-])[C@@H]3CCC(=O)[O-])[C@@](C)(CC(=O)[O-])[C@@H]1CCC(=O)[O-]
- S-adenosyl-L-homocysteine [S-adenosyl-L-homocysteine zwitterion]: CHEBI:57856; formula C14H20N6O5S, charge 0; SMILES Nc1ncnc2c1ncn2[C@@H]1O[C@H](CSCC[C@H]([NH3+])C(=O)[O-])[C@@H](O)[C@H]1O
- 2 x H(+) [hydron]: CHEBI:15378; formula H, charge 1; SMILES [H+]
Reaction SMILES (left to right): [H][C@]12N=C(C(C)C3=N[C@@](C)(CC4=C(CCC(=O)[O-])[C@](C)(CC(=O)[O-])C(=[NH+]4)/C=C4\N[C@]1(C)[C@@](C)(CC(=O)[O-])[C@@H]4CCC(=O)[O-])C(C)=C3CCC(=O)[O-])[C@](C)(CCC(=O)[O-])[C@H]2CC(=O)[O-].C[S+](CC[C@H]([NH3+])C(=O)[O-])C[C@H]1O[C@@H](N2C=NC3=C2N=CN=C3N)[C@H](O)[C@@H]1O>>CC1=C(CCC(=O)[O-])C2=N[C@@]1(C)CC1=N/C(=C(C)\C3=N\[C@@](C)([C@@H]4N=C(C2C)[C@](C)(CCC(=O)[O-])[C@H]4CC(=O)[O-])[C@@](C)(CC(=O)[O-])[C@@H]3CCC(=O)[O-])[C@@](C)(CC(=O)[O-])[C@@H]1CCC(=O)[O-].NC1=NC=NC2=C1N=CN2[C@@H]1O[C@H](CSCC[C@H]([NH3+])C(=O)[O-])[C@@H](O)[C@H]1O.[H+].[H+]
Status: approved, chemically balanced.
Cross-references: MetaCyc RXN-13826
Comment: RHEA:35387 part of RHEA:17477

Literature: PMID:23042036
